SMN1 (Homo sapiens): relations recorded in PhosphoSitePlus

SMN1 has its phosphorylation controlled by PRKACA [PMID 18691976, 19369195, 19651622, 19691289, 20071362, 20097925 and 15 more]; RPS6KB1 [PMID 34161763].